Text mining of the figure suggests these Homo sapiens genes: SMAD7, SMAD2, SMAD3, SMAD1, SMAD5, SMAD4
Text mining of the figure suggests these Mus musculus genes: Smad7, Smad2, Smad3, Smad1, Smad5, Smad4

Caption: The crosstalk of canonical and noncanonical TGF-β signaling pathways associated with renal fibrosis and inflammation in diabetic nephropathy. TGF-β/Smad and NF-κB signaling pathway are highly activated under hyperglycemic conditions. AGEs, Ang II, IL-1β and TNF-α etc, may trigger these two pathways to promote fibrosis and inflammation in diabetic kidneys. Abbreviations: AGEs, advanced glycation end products; RAGE, receptor for AGE; Ang II, angiotensin II; AT1/2, Ang II receptor 1 and 2; BMP, bone morphogenic protein; TNF-α, tumor necrosis factor α; TNFR, TNF receptor; IL-1β, interleukin 1β; IL-1R, IL-1 receptor; ERK, extracellular-signal regulated kinase; IκBα, nuclear factor of kappa light polypeptide gene enhancer in B-cells inhibitor α. (Figure created with BioRender.com).
Paper: Non-Coding RNAs as Biomarkers and Therapeutic Targets for Diabetic Kidney Disease. Yue-Yu Gu, et al. Front Pharmacol. 2020;11:583528. PMC7870688, F1
Pathway figure: Crosstalk of canonical and noncanonical TGFB signaling pathways associated with renal fibrosis and inflammation in diabetic nephropathy
